A pathway in Homo sapiens.

Steps of the pathway (the order is not curated; it follows the arrows of the diagram):
1. Sphingolipid => Ethanolamine (catalysed by SGPL1)
2. Ethanolamine + ADP => O-Phosphoethanolamine + ATP (catalysed by (ETNK1, ETNK2))
3. O-Phosphoethanolamine + CTP => CDP-Ethanolamine + PPi (catalysed by PCYT2)
4. CDP-Ethanolamine + AAG + DAG => Phosphatidylethanolamine + CMP (catalysed by CEPT1)
5. Phosphatidylethanolamine + SAM => Phosphatidylcholines + SAH (catalysed by PEMT; dashed line)
6. Phosphatidylethanolamine + L-Serine => Phosphatidylserine + Ethanolamine (catalysed by PTDSS2)
7. Phosphatidylcholines + L-Serine => Phosphatidylserine + Choline (catalysed by PTDSS1)
8. Phosphatidylserine => Phosphatidylethanolamine (catalysed by Pisd)
9. Choline + ADP => Phosphocholine + ATP (catalysed by (CHKB, CHKA))
10. Phosphocholine + CTP => CDP-choline + PPi (catalysed by CHPT1)
11. CDP-choline + AAG + DAG => Phosphatidylcholines + CMP (catalysed by (PCYT1B, PCYT1A))

Gene products (14): PISD, CEPT1, PEMT, CHKB, SGPL1, PTDSS1, CHKA, PCYT1B, PCYT2, ETNK1, PCYT1A, ETNK2, CHPT1, PTDSS2

Small molecules: Ethanolamine, SAM, PPi, Phosphocholine, Sphingolipid, Phosphatidylserine, Phosphatidylethanolamine, SAH, CMP, ATP, Phosphatidylcholines, L-Serine, ADP, CDP-choline, Choline, O-Phosphoethanolamine, AAG, DAG, CDP-Ethanolamine, CTP

This is the pathway: Kennedy pathway from sphingolipids
Organism: Homo sapiens. WikiPathways WP3933.
This pathway was inferred from Mus musculus pathway "Kennedy pathway", WP1771 revision 79806, with a 92.0% conversion rate.
Classified as: lipid metabolic pathway; CDP-choline pathway of phosphatidylcholine biosynthesis; phospholipid metabolic pathway

The CDP-choline pathway, first identified by Eugene Kennedy in 1956, is the predominant mechanism by which mammalian cells synthesize phosphatidylcholine (PC) for incorporation into membranes or lipid-derived signalling molecules. The CDP-choline pathway on the left-hand side represents one half of what is known as the Kennedy pathway. The other half on the right-hand side is the CDP-ethanolamine pathway which is responsible for the biosynthesis of the phospholipid product phosphatidylethanolamine (PE).
Source: Wikipedia.

Notes on components:
- PPi: PPi=pyrophosphate
- DAG: DAG = diacylglycerol
References:
- Gibellini F et al. (2010) The Kennedy pathway--De novo synthesis of phosphatidylethanolamine and phosphatidylcholine. IUBMB Life. PMID 20503434
- Tavasoli M et al. (2020) Genetic Diseases of the Kennedy Pathway for Phospholipid Synthesis. J Biol Chem. PMID 33454021